MNXR193106: reaction in the MetaNetX namespace

Reaction: menaquinol-9 (MNXM12234) = menaquinone-9 (MNXM1368730) + 2 e(-) (MNXM861)
Not balanced or not checked.
Compounds:
- menaquinol-9 (MNXM12234; chebi:84541), C56H82O2, charge 0, SMILES CC(C)=CCC/C(C)=C/CC/C(C)=C/CC/C(C)=C/CC/C(C)=C/CC/C(C)=C/CC/C(C)=C/CC/C(C)=C/CC/C(C)=C/CC1=C(C)C(O)=C2C=CC=CC2=C1O
- menaquinone-9 (MNXM1368730; chebi:44147), C56H80O2, charge 0, SMILES CC(C)=CCC/C(C)=C/CC/C(C)=C/CC/C(C)=C/CC/C(C)=C/CC/C(C)=C/CC/C(C)=C/CC/C(C)=C/CC/C(C)=C/CC1=C(C)C(=O)C2=C(C=CC=C2)C1=O
- e(-) (MNXM861; chebi:10545)

The same reaction in each source database:
- MetaCyc RXN-21404: menaquinone-9 + 2 H+ + 2 E- => menaquinol-9
